Caption: Simplified model of signaling pathway governing basal thermotolerance in plants. Important pathways involving heat shock proteins (HSPs), reactive oxygen species (ROS)-scavenging enzymes (such as ascorbate peroxidases (APXs)), hormones, and multiprotein bridging factor 1c (MBF1c) might be modulated by a feedback loop of Ca2+, ROS, and nitric oxide (NO). Rectangles indicate proteins; ellipses indicate other signaling molecules, e.g., Ca2+ ions, hormones, ROS, and NO; black arrows indicate positive regulation; T-shaped lines indicate negative regulation; blue dotted arrows indicate activation of gene expression; yellow circle indicates nucleus. Heat stimuli and key signaling molecules (Ca2+, ROS and NO) are indicated in red characters. Names of cellular components are indicated in underlined characters. The pathways that can be hypothesized but not clearly evidenced in previous studies are marked with “?”.
Paper: Integration between ROS Regulatory Systems and Other Signals in the Regulation of Various Types of Heat Responses in Plants. Kazuma Katano, et al. Int J Mol Sci. 2018 Nov;19(11):3370. PMC6274784, F1
Pathway figure: Simplified model of signaling pathway governing basal thermotolerance in plants
